A drug

[Properties]
- Formula: C20H28O
- Exact mass: 284.2140
- Mol weight: 284.43

[Efficacy]
- Contraceptive

[Targets]
- NR3C3 (PGR)

[Pathways of the targets]
- Oocyte meiosis (hsa04114)
- Progesterone-mediated oocyte maturation (hsa04914)
- Estrogen signaling pathway (hsa04915)

This drug is Tigestol (USAN/INN).
KEGG drug D06145

[Classification]
- Target-based classification of drugs > Nuclear receptors > Estrogen like receptors > 3-Ketosteroid receptor > NR3C3 (PGR)

[Comment]
- Progestin

[Cross-references]
- CAS: 896-71-9
- PubChem: 47207803
- LigandBox: D06145
- J-GLOBAL: J7.160I
